Ligand: [125I]SD6
Type: synthetic organic

Targets:
- MT1 receptor [MTNR1A] (agonist, full agonist; pKd 10.9; human; PMID 23698757)
- MT1 receptor [MTNR1A] (agonist, full agonist, non-selective; pKd 11.0; human; PMID 23698757, 26759496)
- MT2 receptor [MTNR1B] (agonist, full agonist, non-selective; pKd 10.2; human; PMID 23698757, 26759496)
- MT2 receptor [MTNR1B] (agonist, full agonist; pKd 10.2; human; PMID 23698757)